Relations of Homo sapiens LGI1 in Comparative Toxicogenomics Database, through Pathway Commons
Pathway Commons computed the links between genes from records about chemicals. Many just mean that two genes share a chemical or a treatment in the cited papers.

LGI1 has its expression controlled by NOG [PMID 27188386]; PPARA [PMID 19710929].
LGI1 is affected by 3-methylcholanthrene [PMID 20348232]; 5-aza-2'-deoxycytidine [PMID 23300844]; Arsenic Trioxide [PMID 26705709]; CGP 52608 [PMID 28238834]; all-trans-retinoic acid [PMID 20488242, 21934132, 23724009]; arsenite(3-) [PMID 23974009]; belinostat [PMID 26272509]; benzo[a]pyrene [PMID 27901495]; cadmium atom [PMID 35301059]; carbamazepine [PMID 25979313]; cisplatin [PMID 23300844]; dorsomorphin [PMID 27188386]; lead(0) [PMID 28903495]; methylmercury chloride [PMID 23179753, 26272509, 28001369]; pirinixic acid [PMID 19710929]; trichostatin A [PMID 24935251]; valproic acid [PMID 23179753, 24383497, 24896083, 25979313, 26272509, 27188386 and 1 more].
LGI1 is in a complex with AHR; RORA.